1-(2,3-dihydro-1,4-benzodioxin-5-yl)-4-((5-(4-fluorophenyl)-3-pyridinyl)methyl)piperazine
Rattus norvegicus, Comparative Toxicogenomics Database, MeSH C504317

Interactions in context:
- [N-(2-(4-(2-methoxyphenyl)-1-piperazinyl)ethyl)-N-(2-pyridinyl)cyclohexanecarboxamide binds to and results in decreased activity of HTR1A protein] which results in increased susceptibility to 1-(2,3-dihydro-1,4-benzodioxin-5-yl)-4-((5-(4-fluorophenyl)-3-pyridinyl)methyl)piperazine (PMID 15996562)
